ALDH3A2: innate immunity interactions
Curated in InnateDB. Organism: Homo sapiens.

ADRB2 physically associates with ALDH3A2 (physical association). affinity chromatography technology, epithelial cell, embryonic kidney cell line, PMID 23798571